SynGO synapse annotation of Slc6a4
Organism: Rattus norvegicus
Type: Gene Ontology causal activity model
Rationale: SERT immunoreactivity can be found on the plasma membrane in axon terminals (but not at the active zone) and in axons of serotonergic neurons, and rarely in dendrites and spines of neurons that are not 5-HT positive at the ultrastructural level. Pre-embedding peroxidase labelling (Fig. 1) and immunogold-silver labelling of SERT was performed in the Nucleus accumbens (Nac). Immunogold-labelling demonstrates the presence of SERT on the plasma membrane in axons and axon terminals (Fig.2, 3, 4). Antibodies: antipeptide (C611-630 and E387-401) and anti-fusion protein antisera (N1-85). In control experiments, samples were processed for immunoperoxidase or immunogold labelling with the omission of primary antisera or with antisera that have been pre-absorbed with the peptide. No KO-control.. Experimental description: Adult male Sprague Dawley rats (250-400 gm) were purchased from Hilltop Laboratory Animals (Scottsdale, PA).

Annotated activities:
1. activity of Slc6a4 [PMID 10460242]
   occurs in: presynaptic membrane (part of serotonergic synapse (part of striatum)) [PMID 10460242]

Gene products: Slc6a4